Polymer nanomicelles mediate the penetration pathway for ocular drug delivery to the posterior segment of the eye
From design to Deployment: The innovative role of nanomicelles in targeted ophthalmic therapeutics. Mengli Sun, et al. Mater Today Bio. 2025 Dec;35(NA). PMC12670912, F11

Polymer nanomicelles mediate the penetration pathway for ocular drug delivery to the posterior segment of the eye. (a) A normal anatomical diagram of the eye, fundus and retina. (b) The drug penetration pathway of targeted modified nanomicelles through the anterior chamber delivery route. (c) The drug penetration pathway that delivers drugs through the conjunctival and scleral pathways. (d) The drug penetration pathway for delivering drugs through the vitreous injection route
